Text mining of the figure suggests these Homo sapiens genes: BCL2, STAT2, BAX, STAT5B, STAT1, STAT6, STAT5A, STAT3, TRAP1, STAT4, HSP90AB1, HSP90B1

Caption: Erdr1 inhibits melanoma progression. Erdr1 suppresses metastasis by downregulating migration and invasion ability via HSP90 inhibition. In addition, Erdr1 reduces the apoptosis-regulating STAT3 signaling pathway. Erdr1 exerts its anti-cancerous effects by regulating HSP90 and STAT3 in melanoma.
Paper: Roles of Erythroid Differentiation Regulator 1 (Erdr1) on Inflammatory Skin Diseases. Youn Kyung Houh, et al. Int J Mol Sci. 2016 Dec;17(12):2059. PMC5187859, F1
Pathway figure: Erdr1 inhibits melanoma progression
